Curated chemical-gene interactions, Comparative Toxicogenomics Database
Organism: Homo sapiens

Interactions in context:
- the compound affects the reaction [Sarin results in decreased activity of ACHE protein] (PMID 38446233)
- the compound affects the reaction [VX-agent results in decreased activity of ACHE protein] (PMID 38446233)
- the compound binds to and results in decreased activity of ACHE protein (PMID 27693733)
- the compound inhibits the reaction [ethylparaoxon results in decreased activity of ACHE protein] (PMID 33517499)
- the compound inhibits the reaction [Isoflurophate results in decreased activity of ACHE protein] (PMID 18344198)
- the compound inhibits the reaction [leptophos oxon results in decreased activity of ACHE protein] (PMID 21673941)
- the compound inhibits the reaction [methamidophos results in decreased activity of ACHE protein] (PMID 21673941)
- the compound inhibits the reaction [Paraoxon results in decreased activity of ACHE protein] (PMID 18617161, 21673941, 27693733)
- the compound inhibits the reaction [Sarin results in decreased activity of ACHE protein] (PMID 33517499)
- the compound inhibits the reaction [tabun results in decreased activity of ACHE protein] (PMID 27693733)
- the compound affects the reaction [Sarin results in decreased activity of BCHE protein] (PMID 38446233)
- the compound affects the reaction [VX-agent results in decreased activity of BCHE protein] (PMID 38446233)
- the compound binds to and results in decreased activity of BCHE protein (PMID 27693733)
- the compound inhibits the reaction [Paraoxon results in decreased activity of BCHE protein] (PMID 18617161, 27693733)
- the compound inhibits the reaction [tabun results in decreased activity of BCHE protein] (PMID 27693733)

Effects on cell and tissue processes:
- the compound results in increased apoptotic process, in Hep G2 Cells (PMID 30682493)
- the compound results in increased lipid catabolic process, in Hep G2 Cells, Intracellular Space (PMID 30682493)
- the compound results in increased protein modification process, in Hep G2 Cells, Intracellular Space (PMID 30682493)
- the compound results in decreased superoxide anion generation, in Hep G2 Cells, Intracellular Space (PMID 30682493)

Compound: Trimedoxime (MeSH D014289)
